Type I interferon-mediated tumor immunity and its role in immunotherapy
Type I interferon-mediated tumor immunity and its role in immunotherapy. Renren Yu, et al. Cell Mol Life Sci. 2022;79(3):191. PMC8924142, F2

The production of type I IFNs in the TME. Tumor-derived HMGB1 induces the production of type I IFNs in DCs via the TLR4-MyD88 pathway. Tumor-derived DNA activates the cGAS/STING pathway to drive the expression of type I IFNs through chaperoning HMGB1, autophagosome, exosome, LL37, or CLEC9A into DCs. And manganese increases dsDNA binding to cGAS. Damaged DNA caused by ionizing radiation (IR) in tumor and endothelial cells triggers cGAS/STING signal to produce type I IFNs. Poly I:C induces overexpressed TLR3 to promote IFN-β production via the UNC93B1 signaling pathway in paclitaxel-resistant colon cancer (HCT-8/PTX) cells. Anthracycline induces the secretion of type I IFNs through the TLR3-TICAM1 pathway in tumor cells. TAMs expressing E-FABPs can produce high levels of IFN-β by upregulating LD. Furthermore, tumor-derived DNA enters into CAFs by transcytosis and is distinguished by ZBP1 and DDX41, then activates STING-IRF3 pathway and induces IFN-β expression

Possible Homo sapiens genes, matched automatically to the figure's text: HMGB1, TLR4, CLEC9A, TLR9, TLR3, MYD88, CGAS, ZBP1, DDX41, IRF7, SLC19A1, UNC93B1, TICAM1, TBK1, IRF3, IRF5
Possible Mus musculus genes, matched automatically to the figure's text: Hmgb1, Clec9a, Tlr9, Tlr3, Myd88, Cgas, Zbp1, Ddx41, Irf7, Slc19a1, Unc93b1, Ticam1, Tbk1, Irf3, Irf5
